Organism: Homo sapiens
Source: CollecTRI2 (part 4 of 4)
Regulator class: candidate transcription cofactor
Content: signed links from curated resources and from text mining of abstracts (ExTRI2); counts in brackets are statements of an increase or a decrease

Repressed targets, continued:
- LIPE: ExTRI2 (0 up, 3 down); PMID 37935315
- WWP2: ExTRI2 (1 up, 1 down); PMID 37149668, 26894970
- TIPRL: ExTRI2; PMID 28232663
- BIRC2: ExTRI2 (1 up, 2 down); PMID 17158886, 27122189
- NR0B2: ExTRI2 (0 up, 2 down); PMID 29666185, 25807993
- SPRY4 (sprouty RTK signaling antagonist 4): ExTRI2; PMID 15705594
- LGALS3: ExTRI2; PMID 33952842
- HEY1 (hes related family bHLH transcription factor with YRPW motif 1): ExTRI2; PMID 31550547
- SLC2A4 (solute carrier family 2 member 4): ExTRI2 (2 up, 3 down); PMID 23907013, 31586632, 16736133, 30729535, 33526980
- FOXM1: ExTRI2; PMID 22802261
- RPA1: ExTRI2; PMID 30201439
- GNPAT: ExTRI2; PMID 30496826
- SMG1: ExTRI2 (1 up, 1 down); PMID 21863240
- CFLAR: ExTRI2 (4 up, 10 down); PMID 19942932, 36248256, 31898238, 20554107, 19373244, 15748896, 29338051, 21914854 and 5 more
- RAD51 (RAD51 recombinase): ExTRI2 (0 up, 2 down); PMID 22579953
- SFRP5: ExTRI2 (2 up, 1 down); PMID 26126628, 32429518
- MIR374B: ExTRI2; PMID 26713602
- HSP90B1: ExTRI2 (1 up, 1 down); PMID 20510162
- MIR125A (microRNA 125a): ExTRI2; PMID 31593333
- CD70: ExTRI2; PMID 19843577
- XYLT2: ExTRI2; PMID 27912095
- MIR122: ExTRI2 (1 up, 4 down); PMID 23791922, 22807119
- AQP7: ExTRI2 (0 up, 2 down); PMID 34303707, 27763558
- HDAC3: ExTRI2; PMID 12853483
- KLF15: ExTRI2 (0 up, 3 down); PMID 24358263, 24356553
- GSK3B: ExTRI2 (0 up, 3 down); PMID 24132550, 18066521, 10982848, 31059055, 22096483, 29559303
- CXCR1: ExTRI2; PMID 25426644
- NACC1: ExTRI2; PMID 31490008
- AGT: ExTRI2 (4 up, 3 down); PMID 26512830, 23058350, 20686488, 21131638
- NR1H3: ExTRI2 (3 up, 2 down); PMID 25779847, 21070853, 20840863, 25064633
- CYP7A1 (cytochrome P450 family 7 subfamily A member 1): ExTRI2 (2 up, 16 down); PMID 11278771, 30709899, 21097822, 16729332, 22467244, 35605662, 37696161, 12815072 and 4 more
- HDAC6: ExTRI2 (2 up, 3 down); PMID 25817558, 32206120, 20068160
- IL4: ExTRI2 (4 up, 2 down); PMID 26003274, 15013847, 15711095, 25035231, 32956405
- GNRH1: ExTRI2 (1 up, 2 down); PMID 30063946, 14736735, 19635757
- CLDN4: ExTRI2 (0 up, 2 down); PMID 24944614
- GATAD2B: ExTRI2; PMID 28165114
- CYP2R1: ExTRI2; PMID 24497297
- GORASP1: ExTRI2; PMID 31770410
- WNT2: ExTRI2 (1 up, 1 down); PMID 16314504, 33804101
- ALDH2: ExTRI2 (0 up, 3 down); PMID 19922789
- CLDN1 (claudin 1): ExTRI2 (1 up, 2 down); PMID 30719147
- ESR1: ExTRI2 (3 up, 3 down); PMID 23054611, 36883114, 22634477, 16679312, 22446103, 21964465
- POU5F1: ExTRI2 (1 up, 2 down); PMID 24090933, 26235742
- CYP8B1: ExTRI2 (0 up, 5 down); PMID 15550563, 22467244
- ACAN: ExTRI2 (2 up, 2 down); PMID 24065227, 23769559, 16697175, 26663140
- GLUL: ExTRI2 (2 up, 1 down); PMID 10218965, 35295462, 20094041
- PLK1: ExTRI2 (0 up, 2 down); PMID 22101270, 15262983
- FLG: ExTRI2 (0 up, 5 down); PMID 31839748, 28347830, 34691014, 27313009
- PDCD4: ExTRI2 (0 up, 3 down); PMID 24865582, 20607724, 22565856, 23469214
- SOX9 (SRY-box transcription factor 9): ExTRI2 (1 up, 1 down); PMID 28947973, 33301961, 24841706
- RAPGEF3: ExTRI2; PMID 23845590
- TNFAIP3 (TNF alpha induced protein 3): ExTRI2 (3 up, 2 down); PMID 27183919, 16267788, 15483317, 17703191
- WNT6: ExTRI2; PMID 16314504
- MMP20: ExTRI2 (2 up, 2 down); PMID 17611094
- GRIN2A (glutamate ionotropic receptor NMDA type subunit 2A): ExTRI2 (1 up, 2 down); PMID 29581378, 31904546
- GADD45B: ExTRI2 (5 up, 4 down); PMID 38167059, 32537207, 12162804, 29356020, 16267788, 17485467, 16528573, 15483317
- THBD: ExTRI2 (1 up, 3 down); PMID 20116378, 22903729
- TYRP1 (tyrosinase related protein 1): ExTRI2 (1 up, 1 down); PMID 27356239
- CDC25C: ExTRI2; PMID 31734829, 34390769, 21287681, 32518522, 18571148
- PROCR: ExTRI2 (1 up, 2 down); PMID 22903729, 24072481, 21320357
- RGS4: ExTRI2 (1 up, 3 down); PMID 22545125
- ANXA3: ExTRI2 (1 up, 2 down); PMID 28842171, 31362241, 30998268
- SMAD7: ExTRI2 (2 up, 2 down); PMID 11716483, 17763417
- EPHB1: ExTRI2 (3 up, 3 down); PMID 10652364, 11397777, 12559954, 12029621, 19135136
- SLC10A2: ExTRI2 (0 up, 2 down); PMID 15304498, 24309182
- SIRT4: ExTRI2; PMID 26365714
- EZH2: ExTRI2 (6 up, 5 down); PMID 26362062, 29705809, 20385124, 31819506, 27421653, 31273598, 23255093, 24582688 and 1 more
- ABCA1: ExTRI2 (3 up, 5 down); PMID 29678642, 25064633, 36251137, 21070853, 20870032, 34445501, 23200840
- SFTPB: ExTRI2 (1 up, 1 down); PMID 35689653
- LGALS7: ExTRI2; PMID 23530091
- ABCC3: ExTRI2 (1 up, 1 down); PMID 22105759, 31506947
- MIR1208: ExTRI2; PMID 33871068
- USP1: ExTRI2; PMID 33461373
- MSTN: ExTRI2 (5 up, 2 down); PMID 20568119, 30072727
- CYP26A1: ExTRI2 (0 up, 2 down); PMID 37997519
- OCLN: ExTRI2 (3 up, 6 down); PMID 19438816, 33749115, 31110245, 26290681, 31483932, 16904976, 20442784, 23428392 and 3 more
- ATXN1: ExTRI2; PMID 37237366
- USP13 (ubiquitin specific peptidase 13): ExTRI2 (1 up, 1 down); PMID 33169399
- CDK5R1: ExTRI2 (1 up, 2 down); PMID 19049962, 21736731
- DNAH8: ExTRI2 (1 up, 3 down); PMID 18348163, 12957788, 22271589, 24819540
- TSC22D3: ExTRI2; PMID 18337589
- SLC5A5 (solute carrier family 5 member 5): ExTRI2 (1 up, 3 down); PMID 20629553, 26519956, 28990511
- OS9: ExTRI2; PMID 32900352
- TINAGL1: ExTRI2; PMID 35199864
- CSF3: ExTRI2; PMID 36625590
- CABIN1: ExTRI2 (0 up, 2 down); PMID 23939952
- MAFA: ExTRI2 (2 up, 2 down); PMID 26287126, 24726898, 18948074
- GADD45GIP1: ExTRI2; PMID 31490008
- TRHR: ExTRI2 (0 up, 4 down); PMID 22889935
- DICER1: ExTRI2; PMID 34695450
- GPX4: ExTRI2; PMID 34601499
- RIPK1: ExTRI2 (1 up, 3 down); PMID 25939952, 16948396, 31409605, 23456625, 33798093
- GSTA1 (glutathione S-transferase alpha 1): ExTRI2; PMID 33959992
- NLRP1: ExTRI2; PMID 30560913
- CDC25B: ExTRI2 (0 up, 3 down); PMID 19638579, 21807946
- ACE2: ExTRI2; PMID 20854846, 23100504
- ACTR2: ExTRI2; PMID 36680208
- CTNNB1: ExTRI2 (6 up, 6 down); PMID 33075463, 23972517, 18952597, 26229542, 29027433, 29679571, 27247127, 10872818 and 3 more
- KRT10 (keratin 10): ExTRI2 (1 up, 1 down); PMID 23029228, 23528210
- STAT5A: ExTRI2; PMID 35748981
- ITCH (itchy E3 ubiquitin protein ligase): ExTRI2 (0 up, 2 down); PMID 35715412, 33631302
- SLC29A1: ExTRI2 (0 up, 3 down); PMID 31711924, 31734178
- PLIN1: ExTRI2; PMID 15110769
- CD99 (CD99 molecule (Xg blood group)): ExTRI2; PMID 22083306
- TFF2: ExTRI2; PMID 18157919
- UCP2 (uncoupling protein 2): ExTRI2 (1 up, 2 down); PMID 38217376, 17073824, 18068334
- PCBP2: ExTRI2; PMID 16984892
- TGFB3: ExTRI2 (1 up, 1 down); PMID 16891311, 35490492
- PPARG: ExTRI2 (6 up, 11 down); PMID 28052251, 25779847, 15212945, 17372590, 22925536, 22580003, 25119466, 22761953 and 13 more
- NR3C1: ExTRI2 (3 up, 9 down); PMID 9482836, 15744361, 20621462, 25632272, 36764207, 18337589, 18441395, 15536494 and 2 more
- RPS27: ExTRI2; PMID 28941802
- KDM6A: ExTRI2; PMID 28284523
- CDKN1B: ExTRI2 (2 up, 8 down); PMID 12637337, 21593789, 17088994, 19211917, 26701208, 17699782, 31014575
- NPHS1: ExTRI2 (1 up, 1 down); PMID 18809387, 18971923
- UBASH3B (ubiquitin associated and SH3 domain containing B): ExTRI2; PMID 12847227
- KREMEN1: ExTRI2; PMID 32331523
- SFRP1: ExTRI2; PMID 31550547
- TNFRSF10D: ExTRI2 (0 up, 2 down); PMID 20875141, 21156789
- ABCC2 (ATP binding cassette subfamily C member 2): ExTRI2; PMID 25890497
- DUSP19: ExTRI2; PMID 26751999
- CLMP: ExTRI2 (0 up, 2 down); PMID 18047469
- MBP: ExTRI2; PMID 22805152
- NFKBIA: ExTRI2 (1 up, 1 down); PMID 20086235, 23747218
- MACC1: ExTRI2; PMID 31037159
- KRT1: ExTRI2 (1 up, 1 down); PMID 23029228, 18849344
- SACK1H: ExTRI2 (1 up, 1 down); PMID 26876574
- FCER2 (Fc epsilon receptor II): ExTRI2 (0 up, 2 down); PMID 28112734
- GSTA5: ExTRI2; PMID 31945188
- INPP5D: ExTRI2; PMID 25821223
- DAXX: ExTRI2 (0 up, 2 down); PMID 22771329, 9215629
- MDM4: ExTRI2; PMID 24413150
- AMIGO2: ExTRI2; PMID 27446084
- KRT14 (keratin 14): ExTRI2 (1 up, 1 down); PMID 23528216, 29770357
- SYT1: ExTRI2 (0 up, 3 down); PMID 32092796, 37527408
- RBP1 (retinol binding protein 1): ExTRI2; PMID 22308028
- UGDH: ExTRI2 (1 up, 1 down); PMID 25465897, 18717819
- SMAD2: ExTRI2 (1 up, 1 down); PMID 19127219, 30885713
- YWHAQ: ExTRI2; PMID 18521936
- BCL2: ExTRI2 (41 up, 58 down); PMID 17158886, 33690262, 16272172, 28351005, 26854718, 32920012, 21300982, 19855432 and 127 more
- KLF4: ExTRI2; PMID 34811940, 24211391
- MST1: ExTRI2 (1 up, 1 down); PMID 30771091, 20028971
- PTPN11: ExTRI2 (0 up, 3 down); PMID 18294464, 9478933, 33754583
- TGFBR2: ExTRI2 (0 up, 2 down); PMID 17763417
- GH1: ExTRI2; PMID 26141394
- RECK: ExTRI2 (0 up, 3 down); PMID 26247610, 21468925
- PDGFRB: ExTRI2; PMID 29667914
- ID4: ExTRI2 (0 up, 2 down); PMID 30884976
- HNF1A: ExTRI2; PMID 33959992
- SOD3: ExTRI2; PMID 25496033
- CD36: ExTRI2 (0 up, 2 down); PMID 16751763
- FST: ExTRI2; PMID 18768463
- MFN2: ExTRI2 (0 up, 3 down); PMID 35819094, 35450439, 29494264
- MIR145: ExTRI2 (0 up, 2 down); PMID 31793706, 29156696
- SLC40A1: ExTRI2; PMID 28672025
- PTPA: ExTRI2 (0 up, 2 down); PMID 16603688
- FTH1: ExTRI2 (2 up, 2 down); PMID 23159058, 24124891, 16267788, 15611622
- MET (MET proto-oncogene, receptor tyrosine kinase): ExTRI2 (1 up, 1 down); PMID 11484891, 19957370
- AKT2: ExTRI2 (0 up, 3 down); PMID 27825087, 12048203, 33710684, 17653032
- CYP1A2 (cytochrome P450 family 1 subfamily A member 2): ExTRI2 (0 up, 2 down); PMID 18177856, 17959153
- HUWE1: ExTRI2; PMID 35794816
- ETS1: ExTRI2 (2 up, 2 down); PMID 24064218, 36445360, 24929000, 26254334, 16569638
- IL22 (interleukin 22): ExTRI2 (1 up, 2 down); PMID 28637673, 25860963, 33152913
- SLC6A6 (solute carrier family 6 member 6): ExTRI2; PMID 20804603
- SRC: ExTRI2 (1 up, 1 down); PMID 36625590, 29248713
- MKKS: ExTRI2; PMID 19289169
- HSF1: ExTRI2 (2 up, 1 down); PMID 29348836, 11527157
- CCNL2: ExTRI2 (0 up, 2 down); PMID 34294368
- NPNT: ExTRI2 (0 up, 6 down); PMID 22842459, 29744297, 28851654, 17977532
- TSC2: ExTRI2; PMID 36406315
- PPP2R5A (protein phosphatase 2 regulatory subunit B'alpha): ExTRI2 (0 up, 2 down); PMID 16603688
- ADIPOQ: ExTRI2 (8 up, 10 down); PMID 15629137, 23109410, 17827403, 21554928, 16374858, 28887384, 22580003, 33334822 and 5 more
- CDH1: ExTRI2 (6 up, 10 down); PMID 36404583, 25270024, 19289495, 29766185, 22384127, 32719549, 29138007, 23370368 and 12 more
- GRIA2: ExTRI2; PMID 31904546, 25031403
- WDR62: ExTRI2 (1 up, 1 down); PMID 30566428, 22899712, 28690640, 27466283, 24388750
- HDAC8: ExTRI2 (0 up, 2 down); PMID 26792731
- INSR: ExTRI2 (1 up, 1 down); PMID 23335521, 24699331
- NFATC3: ExTRI2; PMID 14688253, 12954637
- CDKN1C: ExTRI2; PMID 32015692, 26211463
- AGRP: ExTRI2 (1 up, 2 down); PMID 20022934, 32575098, 33200240
- BCL2L2: ExTRI2 (0 up, 7 down); PMID 15689551, 17287517, 20307525, 20460763, 28081713
- PRDX6: ExTRI2 (1 up, 2 down); PMID 23623867, 24444391, 33441441
- CIRBP: ExTRI2; PMID 23001445
- CSTA: ExTRI2 (2 up, 1 down); PMID 11451947
- MUC2: ExTRI2 (1 up, 4 down); PMID 28402256, 20198339, 15665513
- TAT: ExTRI2; PMID 18177856
- NOS1 (nitric oxide synthase 1): ExTRI2 (1 up, 1 down); PMID 21596101, 25069402, 26422672
- MYOG: ExTRI2 (1 up, 3 down); PMID 18270299, 15750849, 16777978
- CAV1: ExTRI2 (1 up, 1 down); PMID 12679365, 29380576, 23058350
- ESM1: ExTRI2 (1 up, 1 down); PMID 24340011, 37165911, 31550547
- MIR223: ExTRI2 (1 up, 1 down); PMID 25824152, 29432736
- CALR: ExTRI2 (2 up, 2 down); PMID 20308067, 33996626, 16817155
- GCM1: ExTRI2; PMID 19289495
- TKT (transketolase): ExTRI2; PMID 23846408
- SLC1A3: ExTRI2 (0 up, 2 down); PMID 26391563, 28690640
- PAX6 (paired box 6): ExTRI2 (0 up, 2 down); PMID 24953606, 28690640
- KIF11 (kinesin family member 11): ExTRI2 (1 up, 1 down); PMID 18845538
- AR: ExTRI2 (3 up, 3 down); PMID 23038474, 27450452, 20148354, 26318424, 19420015, 32199273
- EMILIN1: ExTRI2; PMID 24661418
- FGF21: ExTRI2 (3 up, 2 down); PMID 26947074, 36282921, 29699061, 33287957, 33334822
- AKT1: ExTRI2 (20 up, 21 down); PMID 31963305, 19549188, 18066521, 25275048, 26751215, 24434654, 27102962, 35836951 and 32 more
- MIR221: ExTRI2 (3 up, 1 down); PMID 36852907, 25817558, 33730072
- STMN1: ExTRI2 (0 up, 3 down); PMID 25824152, 20594188, 24589734, 24302736, 20630875
- VDAC2: ExTRI2 (0 up, 3 down); PMID 32199951
- SLC17A7: ExTRI2 (0 up, 2 down); PMID 26836159
- PPM1D: ExTRI2 (3 up, 2 down); PMID 20093361, 24395919, 24413150
- CCR6: ExTRI2; PMID 23159439
- ST14: ExTRI2 (0 up, 2 down); PMID 32241917
- ADAMTS1: ExTRI2 (2 up, 1 down); PMID 30989556
- KLB: ExTRI2 (0 up, 3 down); PMID 22778214, 29699061, 26670488
- LUM: ExTRI2 (0 up, 3 down); PMID 22025571
- APEX1: ExTRI2; PMID 37703179
- CNTF: ExTRI2 (1 up, 5 down); PMID 30500112, 23693126, 18992343
- MLPH (melanophilin): ExTRI2 (1 up, 4 down); PMID 37218931
- PTPN2: ExTRI2; PMID 24608439
- UBE2T: ExTRI2; PMID 30201439
- GRIN2C: ExTRI2 (0 up, 2 down); PMID 29581378
- GATA1: ExTRI2 (1 up, 1 down); PMID 23241114, 24982425
- CCR5: ExTRI2 (3 up, 1 down); PMID 19380826, 29717113
- SGK1: ExTRI2 (1 up, 1 down); PMID 23152905, 37343898
- CDH5: ExTRI2 (0 up, 2 down); PMID 28842382, 32414595, 21632882
- P4HA1: ExTRI2 (2 up, 3 down); PMID 27120457, 25712031, 18439917, 17478756
- MIR203A: ExTRI2 (1 up, 1 down); PMID 22205737, 26763438
- PPARA: ExTRI2 (1 up, 5 down); PMID 25043817, 21873422, 22619672, 30248539, 23967086, 35750235, 32601222
- E2F4: ExTRI2; PMID 22214150
- KERA: ExTRI2 (0 up, 3 down); PMID 22025571
- PDX1: ExTRI2 (1 up, 2 down); PMID 30215691, 28738518, 35052168, 15126294
- WWOX: ExTRI2; PMID 18371080
- EEF1A2: ExTRI2; PMID 23608534
- UCP1: ExTRI2 (0 up, 2 down); PMID 34527816, 30641938

Targets with no sign in the literature, given a positive sign by the database's default rules (146):
- DDX21 (DExD-box helicase 21): ExTRI2; PMID 18703060
- OTX2 (orthodenticle homeobox 2): ExTRI2; PMID 36434388
- FLT1 (fms related receptor tyrosine kinase 1): ExTRI2; PMID 22718299
- FURIN (furin, paired basic amino acid cleaving enzyme): ExTRI2; PMID 19406831
- ABL1 (ABL proto-oncogene 1, non-receptor tyrosine kinase): ExTRI2; PMID 9916993
- MAPKAPK2 (MAPK activated protein kinase 2): ExTRI2; PMID 18551177
- TPCN2 (two pore segment channel 2): ExTRI2; PMID 24502975
- CIDEA (cell death inducing DFFA like effector a): ExTRI2; PMID 21636835
- FOXD3 (forkhead box D3): ExTRI2; PMID 30377664
- NEIL1 (nei like DNA glycosylase 1): ExTRI2; PMID 20865152
- MAP1B (microtubule associated protein 1B): ExTRI2; PMID 22090513, 19808064
- MELK (maternal embryonic leucine zipper kinase): ExTRI2; PMID 23339114
- ADORA2A (adenosine A2a receptor): ExTRI2; PMID 10585422
- SLC25A38 (solute carrier family 25 member 38): ExTRI2; PMID 31551758
- MAPK8IP3 (mitogen-activated protein kinase 8 interacting protein 3): ExTRI2; PMID 19211056, 27466283, 17653032
- RCSD1 (RCSD domain containing 1): ExTRI2; PMID 15850461
- BRCA2 (BRCA2 DNA repair associated): ExTRI2; PMID 10398438
- MAP3K11 (mitogen-activated protein kinase kinase kinase 11): ExTRI2; PMID 16687404, 29749242
- ETV1 (ETS variant transcription factor 1): ExTRI2; PMID 33967600
- SLC8A2 (solute carrier family 8 member A2): ExTRI2; PMID 22708976
- SDC1 (syndecan 1): ExTRI2; PMID 18076060
- UBXN1 (UBX domain protein 1): ExTRI2; PMID 15362974
- PKD1 (polycystin 1, transient receptor potential channel interacting): ExTRI2; PMID 20923779
- POLI (DNA polymerase iota): ExTRI2; PMID 23922701
- DLX5 (distal-less homeobox 5): ExTRI2; PMID 35728620
- TXN (thioredoxin): ExTRI2; PMID 33603672, 31547465
- DACT3 (dishevelled binding antagonist of beta catenin 3): ExTRI2; PMID 33054518
- GRM5 (glutamate metabotropic receptor 5): ExTRI2; PMID 35229936
- CISH (cytokine inducible SH2 containing protein): ExTRI2; PMID 37190036
- RPS6KA5 (ribosomal protein S6 kinase A5): ExTRI2; PMID 21072193
- TARDBP (TAR DNA binding protein): ExTRI2; PMID 30784197, 21819629
- EPCAM (epithelial cell adhesion molecule): ExTRI2; PMID 25205054
- STMN3 (stathmin 3): ExTRI2; PMID 37236359, 24589734
- SPX (spexin hormone): ExTRI2; PMID 32841709
- RRN3 (RNA polymerase I transcription factor RRN3): ExTRI2; PMID 15805466
- KMT2B (lysine methyltransferase 2B): ExTRI2; PMID 20865152
- MAP2 (microtubule associated protein 2): ExTRI2; PMID 16000625
- CLDN14 (claudin 14): ExTRI2; PMID 34694654
- ELF4 (E74 like ETS transcription factor 4): ExTRI2; PMID 21465527
- GLS (glutaminase): ExTRI2; PMID 36450260
- BMP1 (bone morphogenetic protein 1): ExTRI2; PMID 37614213
- DCP1A (decapping mRNA 1A): ExTRI2; PMID 21859862
- NFE2 (nuclear factor, erythroid 2): ExTRI2; PMID 19966288
- NFKBIZ (NFKB inhibitor zeta): ExTRI2; PMID 31622687
- SYNPO (synaptopodin): ExTRI2; PMID 33690262
- CA12 (carbonic anhydrase 12): ExTRI2; PMID 25866226
- NEFH (neurofilament heavy chain): ExTRI2; PMID 8940004
- CDT1 (chromatin licensing and DNA replication factor 1): ExTRI2; PMID 21930785
- BDP1 (BDP1 general transcription factor IIIB subunit): ExTRI2; PMID 19620725
- CDKN2D (cyclin dependent kinase inhibitor 2D): ExTRI2; PMID 26575790
- SERPINF1 (serpin family F member 1): ExTRI2; PMID 30157491
- PNOC (prepronociceptin): ExTRI2; PMID 30665329
- CRMP1 (collapsin response mediator protein 1): ExTRI2; PMID 31283035
- TCF4 (transcription factor 4): ExTRI2; PMID 19521338
- TNFRSF8 (TNF receptor superfamily member 8): ExTRI2; PMID 32372769
- WBP2 (WW domain binding protein 2): ExTRI2; PMID 30442712
- DES (desmin): ExTRI2; PMID 11781324, 31909533
- TLX3 (T cell leukemia homeobox 3): ExTRI2; PMID 24908484
- HSPD1 (heat shock protein family D (Hsp60) member 1): ExTRI2; PMID 10462506
- MAP3K7 (mitogen-activated protein kinase kinase kinase 7): ExTRI2; PMID 21308681
- SLC6A4 (solute carrier family 6 member 4): ExTRI2; PMID 22759966
- FGFR2 (fibroblast growth factor receptor 2): ExTRI2; PMID 24132550
- GRIA4 (glutamate ionotropic receptor AMPA type subunit 4): ExTRI2; PMID 18188153
- PPM1J (protein phosphatase, Mg2+/Mn2+ dependent 1J): ExTRI2; PMID 20865152, 18553930
- HK2 (hexokinase 2): ExTRI2; PMID 17308111
- CASP2 (caspase 2): ExTRI2; PMID 20847398
- CERK (ceramide kinase): ExTRI2; PMID 21255156
- ARNT (aryl hydrocarbon receptor nuclear translocator): ExTRI2; PMID 15272135
- MYBL2 (MYB proto-oncogene like 2): ExTRI2; PMID 23449447
- NRG4 (neuregulin 4): ExTRI2; PMID 34383111
- DTNBP1 (dystrobrevin binding protein 1): ExTRI2; PMID 19094965
- MAP3K10 (mitogen-activated protein kinase kinase kinase 10): ExTRI2; PMID 11278395
- CHGA (chromogranin A): ExTRI2; PMID 29054929
- RAD18 (RAD18 E3 ubiquitin protein ligase): ExTRI2; PMID 22456510
- OMD (osteomodulin): ExTRI2; PMID 33987361
- MAPK8IP2 (mitogen-activated protein kinase 8 interacting protein 2): ExTRI2; PMID 36357836
- GALR3 (galanin receptor 3): ExTRI2; PMID 32841709
- SDC2 (syndecan 2): ExTRI2; PMID 34596215
- RBL1 (RB transcriptional corepressor like 1): ExTRI2; PMID 36950649
- BRD4 (bromodomain containing 4): ExTRI2; PMID 37626922
- PLD1 (phospholipase D1): ExTRI2; PMID 21916846
- URGCP (upregulator of cell proliferation): ExTRI2; PMID 33034821
- PRUNE1 (prune exopolyphosphatase 1): ExTRI2; PMID 21964465
- MIR328 (microRNA 328): ExTRI2; PMID 25605016
- GABPA (GA binding protein transcription factor subunit alpha): ExTRI2; PMID 11318655
- CASP7 (caspase 7): ExTRI2; PMID 31665064
- SOX10 (SRY-box transcription factor 10): ExTRI2; PMID 30377664
- ETS2 (ETS proto-oncogene 2, transcription factor): ExTRI2; PMID 11027273
- CYCS (cytochrome c, somatic): ExTRI2; PMID 12665525, 29535541
- SLC28A1 (solute carrier family 28 member 1): ExTRI2; PMID 22580602
- PNPLA3 (patatin like domain 3, 1-acylglycerol-3-phosphate O-acyltransferase): ExTRI2; PMID 30248539, 31793207
- REXO1 (RNA exonuclease 1 homolog): ExTRI2; PMID 25144240
- HNRNPK (heterogeneous nuclear ribonucleoprotein K): ExTRI2; PMID 20865152
- SELL (selectin L): ExTRI2; PMID 16792588
- HOTAIRM1 (HOXA transcript antisense RNA, myeloid-specific 1): ExTRI2; PMID 30551410
- KRT8 (keratin 8): ExTRI2; PMID 11781324
- USP29 (ubiquitin specific peptidase 29): ExTRI2; PMID 37304282
- OPRK1 (opioid receptor kappa 1): ExTRI2; PMID 25857454
- DNMT3A (DNA methyltransferase 3 alpha): ExTRI2; PMID 34794910
- SP1 (Sp1 transcription factor): ExTRI2; PMID 19124744
- BMPR2 (bone morphogenetic protein receptor type 2): ExTRI2; PMID 27466283
- PKLR (pyruvate kinase L/R): ExTRI2; PMID 37930015
- ICAM3 (intercellular adhesion molecule 3): ExTRI2; PMID 16792588
- BACH1 (BTB domain and CNC homolog 1): ExTRI2; PMID 19822148
- HCAR2 (hydroxycarboxylic acid receptor 2): ExTRI2; PMID 34916973
- DUSP6 (dual specificity phosphatase 6): ExTRI2; PMID 24861519
- SLC12A1 (solute carrier family 12 member 1): ExTRI2; PMID 10484329
- NRAS (NRAS proto-oncogene, GTPase): ExTRI2; PMID 18435909
- ADAM10 (ADAM metallopeptidase domain 10): ExTRI2; PMID 15519686
- PAK2 (p21 (RAC1) activated kinase 2): ExTRI2; PMID 21541041
- PMEPA1 (prostate transmembrane protein, androgen induced 1): ExTRI2; PMID 33896822
- GAS1 (growth arrest specific 1): ExTRI2; PMID 27453337
- MIR184 (microRNA 184): ExTRI2; PMID 24157866
- OXTR (oxytocin receptor): ExTRI2; PMID 17348037
- IRAK1 (interleukin 1 receptor associated kinase 1): ExTRI2; PMID 29804558
- AQP8 (aquaporin 8): ExTRI2; PMID 36792433
- METTL8 (methyltransferase 8, tRNA N3-cytidine): ExTRI2; PMID 29706498
- TAOK2 (TAO kinase 2): ExTRI2; PMID 9234703
- IL36G (interleukin 36 gamma): ExTRI2; PMID 36040155
- TNIP1 (TNFAIP3 interacting protein 1): ExTRI2; PMID 30319618
- ABCB11 (ATP binding cassette subfamily B member 11): ExTRI2; PMID 28505368
- UGT1A1 (UDP glucuronosyltransferase family 1 member A1): ExTRI2; PMID 19719783
- EIF2AK4 (eukaryotic translation initiation factor 2 alpha kinase 4): ExTRI2; PMID 32615282
- TRAP1 (TNF receptor associated protein 1): ExTRI2; PMID 10462506
- IFNL2 (interferon lambda 2): ExTRI2; PMID 32274168
- CA9 (carbonic anhydrase 9): ExTRI2; PMID 25866226
- JAK2 (Janus kinase 2): ExTRI2; PMID 27068033
- XRCC1 (X-ray repair cross complementing 1): ExTRI2; PMID 30568466
- MARCKSL1 (MARCKS like 1): ExTRI2; PMID 22751924, 32074971
- PES1 (pescadillo ribosomal biogenesis factor 1): ExTRI2; PMID 22860098
- UTRN (utrophin): ExTRI2; PMID 30809096, 32346136, 32690872
- MSN (moesin): ExTRI2; PMID 24127566
- S100A7 (S100 calcium binding protein A7): ExTRI2; PMID 35498722
- AQP2 (aquaporin 2): ExTRI2; PMID 20139300
- MAP4K2 (mitogen-activated protein kinase kinase kinase kinase 2): ExTRI2; PMID 30217450
- USP14 (ubiquitin specific peptidase 14): ExTRI2; PMID 36693850
- AKR1D1 (aldo-keto reductase family 1 member D1): ExTRI2; PMID 28125709
- DLX1 (distal-less homeobox 1): ExTRI2; PMID 21357706
- SMAD4 (SMAD family member 4): ExTRI2; PMID 31665064
- NUP214 (nucleoporin 214): ExTRI2; PMID 16061693
- HMGB2 (high mobility group box 2): ExTRI2; PMID 30886640, 34732212
- OPRL1 (opioid related nociceptin receptor 1): ExTRI2; PMID 30665329
- ROCK2 (Rho associated coiled-coil containing protein kinase 2): ExTRI2; PMID 29219208, 19524699
- MADD (MAP kinase activating death domain): ExTRI2; PMID 16794604
- RAD9B (RAD9 checkpoint clamp component B): ExTRI2; PMID 22399810
- SMTNL2 (smoothelin like 2): ExTRI2; PMID 23981301

Regulator: MAPK8 (mitogen-activated protein kinase 8)
